Organism: Haemophilus influenzae (strain PittEE)

Sub-pathway: 1-deoxy-D-xylulose 5-phosphate from D-glyceraldehyde 3-phosphate and pyruvate
Step 1 of 1: 1-deoxy-D-xylulose-5-phosphate synthase, gene dxs (CGSHiEE_04795), UniProt A5UC51, EC 2.2.1.7
  D-glyceraldehyde 3-phosphate + pyruvate + H(+) = 1-deoxy-D-xylulose 5-phosphate + CO2 [RHEA:12605]
  Cofactors: Mg(2+), thiamine diphosphate
  Evidence for the pathway: by sequence model

Pathway: 1-deoxy-D-xylulose 5-phosphate biosynthesis (metabolic intermediate biosynthesis) in Haemophilus influenzae (strain PittEE).
